MNXR177578: dimethylsulfoxide hydroxylase

Reaction: H(+) + O2 + NADPH + dimethyl sulfoxide = dimethyl sulfone + NADP(+) + H2O
Mass and charge balanced.
Compounds:
- H(+) (MNXM1; mnx:PROTON), H, charge 1, SMILES [H+]
- O2 (MNXM735438; chebi:15379), O2, charge 0, SMILES O=O
- NADPH (MNXM738702; chebi:57783), C21H26N7O17P3, charge -4, SMILES NC(=O)C1=CN([C@@H]2O[C@H](COP(=O)([O-])OP(=O)([O-])OC[C@H]3O[C@@H](N4C=NC5=C4N=CN=C5N)[C@H](OP(=O)([O-])[O-])[C@@H]3O)[C@@H](O)[C@H]2O)C=CC1
- dimethyl sulfoxide (MNXM745; chebi:28262), C2H6OS, charge 0, SMILES CS(C)=O
- dimethyl sulfone (MNXM3978; chebi:9349), C2H6O2S, charge 0, SMILES CS(C)(=O)=O
- NADP(+) (MNXM5; chebi:58349), C21H25N7O17P3, charge -3, SMILES NC(=O)C1=CC=C[N+]([C@@H]2O[C@H](COP(=O)([O-])OP(=O)([O-])OC[C@H]3O[C@@H](N4C=NC5=C4N=CN=C5N)[C@H](OP(=O)([O-])[O-])[C@@H]3O)[C@@H](O)[C@H]2O)=C1
- H2O (WATER; mnx:WATER), H2O, charge 0, SMILES [H]O[H]
EC numbers: 1.14.13.-

The same reaction in each source database:
- ModelSEED rxn25827 (dimethylsulfoxide hydroxylase; RXN-9767.c): NADPH + O2 + H+ + DMSO = H2O + NADP + Dimethyl sulfone
